Pathway: phosphatidylethanolamine biosynthesis
Organism: Rhodopseudomonas palustris (strain BisB5)

Class: Phospholipid metabolism

Sub-pathway: phosphatidylethanolamine from CDP-diacylglycerol
Step 2 of 2: Phosphatidylserine decarboxylase proenzyme, gene psd (RPD_2075), UniProt Q139C9, EC 4.1.1.65
  a 1,2-diacyl-sn-glycero-3-phospho-L-serine + H(+) = a 1,2-diacyl-sn-glycero-3-phosphoethanolamine + CO2 [RHEA:20828]
  Cofactors: pyruvate
  Location: Cell membrane; Peripheral membrane protein
  Evidence for the pathway: by sequence model
